Cranial skeletal system development enabled by irf6, esrp1 and esrp2 Drer
GO-CAM causal activity model. Organism: Danio rerio.

Activities:
1. activity of irf6 [mutant phenotype: PMID 33234718]
   is causally upstream of or within hard palate morphogenesis [mutant phenotype: PMID 33234718]

2. activity of esrp1 [genetic interaction: PMID 33234718]
   is causally upstream of or within hard palate morphogenesis [genetic interaction: PMID 33234718]

3. activity of esrp2 [genetic interaction: PMID 33234718]
   is causally upstream of or within hard palate morphogenesis [genetic interaction: PMID 33234718]

4. activity of esrp1 [genetic interaction: PMID 33234718]
   is causally upstream of or within cranial skeletal system development [genetic interaction: PMID 33234718]

5. activity of esrp2 [genetic interaction: PMID 33234718]
   is causally upstream of or within cranial skeletal system development [genetic interaction: PMID 33234718]

6. activity of irf6 [mutant phenotype: PMID 33234718]
   is causally upstream of or within cranial skeletal system development [mutant phenotype: PMID 33234718]
Other statements:
- cranial skeletal system development
- esrp1
- esrp2
- hard palate morphogenesis
- molecular_function

Gene products: esrp1, esrp2, irf6